UBE2E3 (ubiquitin-conjugating enzyme E2E 3)
Signalling relations curated in SPIKE. Organism: Homo sapiens.

Interacts with: ZNRF1 (Y2H) [PMID 19549727]; RFWD3 (Y2H) [PMID 19549727]; HERC5 (Y2H) [PMID 19549727]; ZNF385A (Y2H) [PMID 19690564]; RNF220 (Y2H) [PMID 19549727]; RNF14 (Y2H) [PMID 19549727]; UBAP2L (Y2H) [PMID 19549727]; HUWE1 (Y2H) [PMID 19549727]; RNF4 (Y2H) [PMID 19549727]; CADPS2 (Y2H) [PMID 19690564]; RNF167 (Y2H) [PMID 19690564]; UBR5 (Y2H) [PMID 19549727]; MUL1 (Y2H) [PMID 19690564]; ATXN1 (IP) [PMID 16713569]; TRIM39 (Y2H) [PMID 19549727]; ARIH2 (Y2H) [PMID 19549727]; RNF11 (Y2H) [PMID 19549727]; NFKBIA (IP) [PMID 16713569]; MID1 (Y2H) [PMID 19549727]; MKRN3 (Y2H) [PMID 19549727]; RING1 (Y2H) [PMID 19549727]; DTX3L (Y2H) [PMID 19549727]; TRIM2 (Y2H) [PMID 19549727]; CSPG4 (Y2H) [PMID 14667819]; RNF115 (Y2H) [PMID 19690564]
Interacts with: ARID3A [PMID 15017387]; RNF181 (Y2H) [PMID 19690564]; CNOT4 (Y2H) [PMID 19690564]; DZIP3 (Y2H) [PMID 19549727]; CHFR (Y2H) [PMID 19549727]; EEF1A1 (Y2H) [PMID 19549727]; RNF10 (Y2H) [PMID 19549727]; RNF5 (IP) [PMID 14667819, 16713569]; MAGOH (Y2H) [PMID 19549727]; BAP1 (Y2H) [PMID 19549727]; ZNRF4 (Y2H) [PMID 19690564]; DTX3 (Y2H) [PMID 19549727]; RNF114 (Y2H) [PMID 19549727]; RNF8 (IP) [PMID 16713569]; CHUK (IP) [PMID 16713569]